Fructose and mannose metabolism in an organism that the file does not name
Subsystem of OptFlux repository model iLB1027, a genome-scale metabolic model of an organism that the file does not name. It holds 4 reactions and 3 genes.
The model file names no subsystems; reactions are grouped by the subsystem or pathway that their identifiers have in BiGG, VMH, KEGG or MetaCyc, so a group may be only a fragment of its pathway.

1. GDP-L-fucose synthase (GFUCS_c), EC 1.1.1.271
   H+ + GDP-4-dehydro-6-deoxy-D-mannose + NADPH -> NADP+ + GDP-L-fucose  (cytoplasm)
   Genes: G_300631

2. Mannose-1-phosphate guanylyltransferase (MAN1PT_c), EC 2.7.7.13
   D-Mannose 1-phosphate + H+ + GTP -> Diphosphate + GDP-mannose  (cytoplasm)
   Genes: G_Phatr_1413_bd

3. Fucokinase (FK_c), EC 2.7.1.52
   ATP + L-Fucose -> ADP + H+ + L-Fucose 1-phosphate  (cytoplasm)
   Genes: G_308230

4. Fucose-1-phosphate guanylyltransferase (F1PGT_c), EC 2.7.7.30
   H+ + L-Fucose 1-phosphate + GTP -> Diphosphate + GDP-L-fucose  (cytoplasm)
   Genes: G_308230